MNXR122559: RXN-8942.c

Reaction: gamma-L-glutamyl-L-alaninol + H2O = L-glutamate + L-alaninol
Mass and charge balanced.
Compounds:
- gamma-L-glutamyl-L-alaninol (MNXM13305; chebi:85421), C8H16N2O4, charge 0, SMILES C[C@@H](CO)NC(=O)CC[C@H]([NH3+])C(=O)[O-]
- H2O (WATER; mnx:WATER), H2O, charge 0, SMILES [H]O[H]
- L-glutamate (MNXM741173; chebi:29985), C5H8NO4, charge -1, SMILES [NH3+][C@@H](CCC(=O)[O-])C(=O)[O-]
- L-alaninol (MNXM8817; chebi:85422), C3H10NO, charge 1, SMILES C[C@H]([NH3+])CO
EC numbers: 3.4

The same reaction in each source database:
- MetaCyc RXN-8942: N-(gamma-L-glutamyl)-L-alaninol + H2O => L-alaninol + L-glutamate
- Rhea 45768: gamma-L-glutamyl-L-alaninol + H2O = L-alaninol + L-glutamate
- SABIO-RK 14835: H2O + N-(gamma-L-Glutamyl)-L-alaninol = L-Glutamate + L-Alaninol
- ModelSEED rxn25249 (RXN-8942.c): H2O + GALO = L-Glutamate + L-2-aminopropan-1-ol
